Gibberellin A51-catabolite
KEGG compound C11854

Properties
* Formula: C19H22O5
* Exact mass: 330.1467
* Mol weight: 330.37

Reactions
* Gibberellin A51 <=> Gibberellin A51-catabolite (R06343, EC 1.14.11.13)

Pathways
* Diterpenoid biosynthesis (map00904)
* Biosynthesis of secondary metabolites (map01110)

Classification
* Lipids > PR  Prenol lipids > PR01 Isoprenoids > PR0104 C20 isoprenoids (diterpenes) > PR010417 Gibberellins
* Phytochemical compounds > Terpenoids > Diterpenoids (C20) > Gibberellins

Cross-references
* PubChem: 14016
* LIPIDMAPS: LMPR0104170011
* NIKKAJI: J2.777.633G
